EC 1.1.1.21: aldose reductase (BRENDA) (part 17 of 17)
Reaction: alditol + NAD(P)+ = aldose + NAD(P)H + H+

Protein in Mus musculus C57BL/6: Akr1b1 (P45376) (CX3CR1GFP mice carrying aldose reductase mutant alleles) [Chang 2016]; Akr1b1 (P45376) [Zhang 2016]
Natural substrates and products in Mus musculus C57BL/6: 4-hydroxynonenal + NADPH + H+ -> 4-hydroxynonanol + NADP+ [Zhang 2016]; D-glucose + NADPH + H+ -> sorbitol + NADP+ [Zhang 2016]

Protein in Canis lupus familiaris: studied in [Srivastava 2002]
Source tissue in Canis lupus familiaris: heart (with rapid left ventricular pacing) [Srivastava 2002]
Application in Canis lupus familiaris: medicine (enzyme protein levels and activity decrease progressively during heart failure upon rapid left ventricular pacing, such as myocardial capacity to detoxify lipid-peroxidation derived aldehydes) [Srivastava 2002]

Protein in Candida parapsilosis / Candida tropicalis / Kluyveromyces marxianus / Torulopsis molishiama / [Candida] diddensiae / [Candida] silvanorum: studied in [Yablochkova 2003]
Substrates and products in Candida parapsilosis / Candida tropicalis / Kluyveromyces marxianus / Torulopsis molishiama / [Candida] diddensiae / [Candida] silvanorum: D-xylose + NADPH -> xylitol + NADP+ [Yablochkova 2003]
Cofactors in Candida parapsilosis / Candida tropicalis / Kluyveromyces marxianus / Torulopsis molishiama / [Candida] diddensiae / [Candida] silvanorum: NADPH (specific for NADPH) [Yablochkova 2003]

Protein in Scheffersomyces shehatae Y-1632: studied in [Yablochkova 2003]
Substrates and products in Scheffersomyces shehatae Y-1632: D-xylose + NADPH -> xylitol + NADP+ [Yablochkova 2003]; uses both NADH and NADPH [Yablochkova 2003]

Protein in Rattus norvegicus Sprague-Dawley: studied in [Ramunno 2012]
Substrates and products in Rattus norvegicus Sprague-Dawley: D-glucuronate + NADPH -> ? + NADP+ (substrate of aldehyde reductase ALR1) [Ramunno 2012]; DL-glyceraldehyde + NADPH -> glycerol + NADP+ (substrate of aldose reductase ALR2) [Ramunno 2012]

Protein in Candida tropicalis Y-456 / Kluyveromyces marxianus Y-488 / Meyerozyma guilliermondii Y-1017 / [Candida] silvanorum VGI-II: studied in [Yablochkova 2003]
Substrates and products in Candida tropicalis Y-456 / Kluyveromyces marxianus Y-488 / Meyerozyma guilliermondii Y-1017 / [Candida] silvanorum VGI-II: D-xylose + NADPH -> xylitol + NADP+ [Yablochkova 2003]

Protein in Saccharomyces cerevisiae BY4741: studied in [Masuda 2008]
Substrates and products in Saccharomyces cerevisiae BY4741: D-galactose + NADPH + H+ -> D-galactitol + NADP+ (GRE3 is responsible for about 55% of the total galactose reductase activity in the wild type strain) [Masuda 2008]

Protein in Hordeum vulgare: studied in [Olsen 2008]
Names used in Hordeum vulgare: aldose reductase [Olsen 2008]

Protein in Thermoanaerobacterium saccharolyticum LL1049: studied in [Zheng 2017]
Substrates and products in Thermoanaerobacterium saccharolyticum LL1049: acetaldehyde + NADPH + H+ -> ethanol + NADP+ [Zheng 2017]

Substrates and products in [Candida] diddensiae F-3: D-xylose + NADPH -> xylitol + NADP+ [Yablochkova 2003]

References:
[Srivastava 2002] Srivastava, S.; Chandrasekar, B.; Bhatnagar, A.; Prabhu, S.D. Lipid peroxidation-derived aldehydes and oxidative stress in the failing heart: Role of aldose reductase (2002), Am. J. Physiol., 283, H2612-H2619.
[Yablochkova 2003] Yablochkova, E.N.; Bolotnikova, O.I.; Mikhailova, N.P.; Nemova, N.N.; Ginak, A.I. The activity of xylose reductase and xylitol dehydrogenase in yeasts (2003), Microbiology, 72, 414-417.
[Masuda 2008] Masuda, C.A.; Previato, J.O.; Miranda, M.N.; Assis, L.J.; Penha, L.L.; Mendonca-Previato, L.; Montero-Lomeli, M. Overexpression of the aldose reductase GRE3 suppresses lithium-induced galactose toxicity in Saccharomyces cerevisiae (2008), FEMS Yeast Res., 8, 1245-1253.
[Olsen 2008] Olsen, J.; Pedersen, L.; Christensen, C.; Olsen, O.; Henriksen, A. Barley aldose reductase: Structure, cofactor binding, and substrate recognition in the aldo/keto reductase 4C family (2008), Proteins Struct. Funct. Genet., 71, 1572-1581.
[Ramunno 2012] Ramunno, A.; Cosconati, S.; Sartini, S.; Maglio, V.; Angiuoli, S.; La Pietra, V.; Di Maro, S.; Giustiniano, M.; La Motta, C.; Da Settimo, F.; Marinelli, L.; Novellino, E. Progresses in the pursuit of aldose reductase inhibitors: the structure-based lead optimization step (2012), Eur. J. Med. Chem., 51, 216-226.
[Chang 2016] Chang, K.C.; Shieh, B.; Petrash, J.M. Aldose reductase mediates retinal microglia activation (2016), Biochem. Biophys. Res. Commun., 473, 565-571.
[Zheng 2017] Zheng, T.; Olson, D.G.; Murphy, S.J.; Shao, X.; Tian, L.; Lynd, L.R. Both adhE and a separate NADPH-dependent alcohol dehydrogenase (adhA) are necessary for high ethanol production in Thermoanaerobacterium saccharolyticum (2017), J. Bacteriol., 199, e00542-16.
[Zhang 2016] Zhang, Q.; Bian, G.; Chen, P.; Liu, L.; Yu, C.; Liu, F.; Xue, Q.; Chung, S.K.; Song, B.; Ju, G.; Wang, J. Aldose reductase regulates microglia/macrophages polarization through the cAMP response element-binding protein after spinal cord injury in mice (2016), Mol. Neurobiol., 53, 662-676.